PPARG in Type 1/Type 2 T (NK) cell differentiation
PPAR and immune system—what do we know?. Xia Zhang, et al. Int Immunopharmacol. ;2(8):1029-1044. PMC2543934, F5

PPAR-γ in Type 1/Type 2 T (NK) cell differentiation. Major molecular components involved in Type 1/Type 2 T (NK) cell differentiation are presented. The schematic diagram suggests several possible mechanisms by which PPAR-γ and its endogenous ligands favour Type 2 differentiation. Briefly, interaction of IL-4 with its cognate receptor will induce, either directly or indirectly through STAT6, the expression of genes such as GATA3 and PPAR-γ to increase the production of several cytokines including IL-4 itself, IL-5, and IL-13. These cytokines drive cell differentiation to Type 2 phenotype. Meanwhile, GATA3 and PPAR-γ may also negatively regulate the expression of genes critical for Type 1 differentiation such as T-bet. Binding of IL-12 with its surface receptor triggers activation of a JAK2/STAT4 cascade leading to IFN-γ gene expression. T-bet is the transcription factor whose expression is essential for IFN-γ gene expression in CD4+ T cells and NK cells. Whether T-bet is the downstream target for JAK2/STAT4 pathway remains to be determined. Expression of IFN-γ gene is a hallmark of Type 1 differentiation. Secreted IFN-γ binds to its surface receptor to initiate a JAKs/STAT1 signalling cascade, which promotes ubiquitin–proteasome-mediated PPAR-γ degradation. Thus, reduction of IFN-γ will help maintain the level of PPAR-γ. Meanwhile, PPAR-γ ligands can also block the production of IL-12. Together, the outcomes will favour Type 2 T and/or NK cell differentiation.

Automatic matches of the figure's words to Homo sapiens gene names (unchecked): GATA3, IL4, STAT6, IL4R, STAT1, IFNGR2, STAT4
